EC 3.1.3.80: 2,3-bisphosphoglycerate 3-phosphatase

Other names: 2,3-BPG 3-phosphatase
Class: Hydrolases (EC 3.-.-.-) > Acting on ester bonds (EC 3.1.-.-) > Phosphoric monoester hydrolases (EC 3.1.3.-)
Reaction catalysed:
- (2R)-2,3-bisphosphoglycerate + H2O = (2R)-2-phosphoglycerate + phosphate
Rhea reactions: (2R)-2,3-bisphosphoglycerate + H2O = (2R)-2-phosphoglycerate + phosphate (RHEA:27381)
Comments:
- This reaction is a shortcut in the Rapoport-Luebering shunt.
- It bypasses the reactions of EC 5.4.2.11/EC 5.4.2.12 and directly forms 2-phospho-Dglycerate by removing the 3-phospho-group of 2,3-diphospho-Dglycerate.
- The MIPP1 protein also catalyzes the reaction of EC 3.1.3.62.

Swiss-Prot proteins (7 in 7 organisms):
- Dictyostelium discoideum (Social amoeba): mipp1 (Q54ND5)
- Drosophila melanogaster (Fruit fly): Mipp1 (Q9VV72)
- Gallus gallus (Chicken): MINPP1 (F1NPQ2)
- Homo sapiens (Human): MINPP1 (Q9UNW1)
- Mus musculus (Mouse): Minpp1 (Q9Z2L6)
- Pongo abelii (Sumatran orangutan) (Pongo pygmaeus abelii): MINPP1 (Q5R890)
- Rattus norvegicus (Rat): Minpp1 (O35217)
